Protein complexes predicted from mass spectrometry experiments, hu.MAP 3.0, confidence level 1 of 6 (1 is the highest)
Organism: Homo sapiens

Complex 02640.1: PNLDC1, TMED6, ALG9
Complex 02641.1: LCP1, DKK2
Complex 02642.1: CES2, ANKRD9
Complex 02643.1: GNAO1, GNAT2
Complex 02644.1: OR2A4, HPGD, EPHX2, PTK6, KCTD4, SLC6A14
Complex 02645.1: OLFM2, TBX2, E2F7
Complex 02646.1: DHX34, CDPF1
Complex 02647.1: ASXL2, MBD5
Complex 02648.1: TNFSF13, ACTL6A, NOPCHAP1, DPCD, MRGBP, RUVBL2, RUVBL1
Complex 02649.1: GNAT3, GNA13, OTUD3
Complex 02650.1: IDH1, PLS3
Complex 02651.1: MAPK1, DHPS, PTPRR
Complex 02652.1: NONO, PSPC1, ORC6
Complex 02653.1: CACNG3, CCDC51
Complex 02654.1: ENTR1, CAMSAP3
Complex 02655.1: CHRNE, ICAM4
Complex 02656.1: A8CG34, ASIC1, ASIC2, ODR4, B3GAT2
Complex 02657.1: ZBTB41, ZNF701, ZBTB47
Complex 02658.1: WNT5A, WNT5B
Complex 02659.1: SPN, PTAFR, EIF2B2, EXOG
Complex 02660.1: ADGRV1, GPHA2
Complex 02661.1: NCR3, ACHE, DPM3, PLXND1
Complex 02662.1: SEMA7A, NKAIN1, LPAR3
Complex 02663.1: PAQR7, LPAR2, PIGL
Complex 02664.1: GARIN1A, SERAC1
Complex 02665.1: FOSB, AUH
Complex 02666.1: CT45A10, CT45A7, CT45A9, PTPA, PPP4R3B, PPP4R3A, DHX38, PPP4R2
Complex 02667.1: SMG1, SMG9
Complex 02668.1: CDH6, TMEM88, CFAP107
Complex 02669.1: GPR151, DUSP12
Complex 02670.1: SNX3, PIN1
Complex 02671.1: ATXN7L3B, ATXN7L1, USP22
Complex 02672.1: RNASE9, CLYBL, FAM181A
Complex 02673.1: ZFYVE27, PLXDC2
Complex 02674.1: METTL15, ACAD10
Complex 02675.1: ZNF554, ZNF808
Complex 02676.1: SNX4, SNX30, MECR, SNX7
Complex 02677.1: HMX2, SPRYD4
Complex 02678.1: YTHDF3, ZNF598
Complex 02679.1: TH, KDM3B, ZBTB34
